Pathway: 3alpha(S)-strictosidine biosynthesis
Organism: Rauvolfia mannii

Class: Alkaloid biosynthesis

Sub-pathway: 3alpha(S)-strictosidine from secologanin and tryptamine
Step 1 of 1: Strictosidine synthase, gene STR1, UniProt P68174, EC 3.5.99.13
  3alpha(S)-strictosidine + H2O = secologanin + tryptamine [RHEA:15013]
  Location: Vacuole
  Function: Catalyzes the stereospecific condensation of tryptamine with secologanin to form strictosidine, the key intermediate of indole alkaloid biosynthesis.
